Caption: Tryptophan metabolism and the formation of kynurenic and xanthurenic acids. The transcripts similar to the enzymes of this pathway in the Neoditomyia transcriptome and their abundance values are also shown. ROS: reactive oxygen species. Adapted from Zsizsik and Hardeland (2002)
Paper: Transcriptomic, proteomic and biochemical comparison of luminescent and non‐luminescent Keroplatinae larvae (Diptera: Keroplatidae). Jaqueline R. Silva, et al. Insect Mol Biol. 2025 Aug 21;35(1). PMC12779207, F4
Pathway figure: Tryptophan metabolism and the formation of kynurenic and xanthurenic acids
